Pathway figure: Analysis of LAGEs Family Gene Signature and Prognostic Relevance in Breast Cancer
Paper: Analysis of LAGEs Family Gene Signature and Prognostic Relevance in Breast Cancer. Hoang Dang Khoa Ta, et al. Diagnostics (Basel). 2021 Apr;11(4):726. PMC8074247, F6
Automatic matches of the figure's words to Homo sapiens gene names (unchecked): RHO, STK3, CDH1, COPD, ATR, ATM, PC, CAT, APC, IGAT, KLF4, STAC

Caption: (A) In order to define the network of potential genes and related pathways affected by input genes, we exported LAGE2A co-expressed genes from TCGA and METABRIC breast cancer datasets to the MetaCore pathway analytical tool. (B) The result of MetaCore pathway analysis of “biology processes” illustrated that “development negative regulation of WNT/Beta catenin signaling” in the nucleus-related pathway was correlated with breast cancer development.
